ANO3 mutation
KEGG variant 63982v1, Homo sapiens
Type: Loss of function
Gene: ANO3  anoctamin 3

Variations
* mutations; OmimVar: 610110

Networks
* Efferocytosis (nt06535)

Diseases
* Primary dystonia (H00831)

References
* Charlesworth G et al. Mutations in ANO3 cause dominant craniocervical dystonia: ion channel implicated in pathogenesis. Am J Hum Genet 91:1041-50 (2012) doi:10.1016/j.ajhg.2012.10.024
